Proteins Acting in Peroxisomal Beta-Oxidation.(A) Mutants disrupting peroxisomal function frequently have IBA response and Suc-dependent phenotypes
Plant Peroxisomes: Biogenesis and Function. Jianping Hu, et al. Plant Cell. 2012 Jun;24(6):2279-2303. PMC3406917, F4

Proteins Acting in Peroxisomal β-Oxidation.(A) Mutants disrupting peroxisomal function frequently have IBA response and Suc-dependent phenotypes. Left, wild-type seedlings grown with applied IBA have shorter primary roots and abundant secondary roots, whereas peroxisome-defective mutants (e.g., pxa1 mutant shown) do not respond to IBA application because of their inability to β-oxidize IBA to IAA. Right, wild-type seedlings germinate and grow normally without an external carbon source, but peroxisome-defective mutants have disruptions in seedling establishment, ranging from failed to delayed development. Bar = 2 mm. (Images reprinted from , cover photo, and , Figure 8.)(B) Major metabolic pathways in peroxisomes use a core set of enzymes. Fatty acid β-oxidation (center) in developing seeds involves conversion of very-long-chain fatty acids (VLCFA) stored as TAG through long-chain fatty acid (LCFA), medium-chain fatty acid (MCFA), and short-chain fatty acid (SCFA) intermediates. Each round of β-oxidation releases two carbons as acetyl-CoA. IBA (left) and OPDA (right) are metabolized in parallel pathways that use an overlapping but distinct set of enzymes; OPDA is produced from polyunsaturated fatty acids (PUFAs) in a multistep pathway in chloroplasts. *, CTS/PXA1/PED3 may import unmodified substrates or CoA derivatives. For all pathways, substrate activation by acyl-CoA synthetases is shown in purple, the initial oxidation enzymes are in red, the hydration/oxidation intermediate steps (frequently performed by a multifunctional enzyme) are shown in blue, and the thiolysis step is shown in green; if known, specific isozymes catalyzing the reaction are indicated. Peroxisomal acetyl-CoA is a central intermediate in various branches of cellular metabolism, including (1) the conversion to succinate via the glyoxylate cycle, which enters gluconeogenic pathways to produce Glc; (2) the production of malate, necessary for the malate-oxaloacetate shuttle to reoxidize NADH produced by MFP2/AIM1; and (3) the conversion to citrate, which enters the tricarboxylic acid (TCA) cycle.

Candidate Homo sapiens genes, from OCR of the figure and alias matching: ABCD1
